Pathway: L-valine biosynthesis
Organism: Cyanidium caldarium (Red alga)

Class: Amino-acid biosynthesis

Sub-pathway: L-valine from pyruvate
Step 1 of 4: Acetolactate synthase large subunit, gene ilvB, UniProt O19929, EC 2.2.1.6
  2 pyruvate + H(+) = (2S)-2-acetolactate + CO2 [RHEA:25249]
  Cofactors: Mg(2+), thiamine diphosphate
  Location: Plastid, chloroplast
Step 1 of 4: Acetolactate synthase small subunit, gene ilvH, UniProt Q9TLY1, EC 2.2.1.6
  2 pyruvate + H(+) = (2S)-2-acetolactate + CO2 [RHEA:25249]
  Location: Plastid, chloroplast
